Reaction: alpha-D-Glucopyranosyl fluoride <-> F- + 1,5-Anhydro-D-fructose (SABIO-RK)
MetaNetX Reaction: MNXR133552

Gracilariopsis sp.: exo-(1->4)-alpha-D-glucan lyase (EC 4.2.2.13). Source: Detailed dissection of a new mechanism for glycoside cleavage: alpha-1,4-glucan lyase (PMID 14596624).
  alpha-D-Glucopyranosyl fluoride => F- + 1,5-Anhydro-D-fructose; pH 6, 30 °C; concentration(alpha-D-Glucopyranosyl fluoride) 0.27 M, kcat 1.14 ± 0.05 s^-1
  alpha-D-Glucopyranosyl fluoride => 1,5-Anhydro-D-fructose + F-; pH 6, 30 °C; kcat 1.06 ± 0.04 s^-1, concentration(alpha-D-Glucopyranosyl fluoride) 0.27 M